Organism: Homo sapiens

Regulation collected from pathway and interaction resources:
CASK (Peripheral plasma membrane protein CASK) acts on [this gene product] [HPRD, PhosphoPoint; PMID 14960569, 15024025]
PRKACA (cAMP-dependent protein kinase catalytic subunit alpha) inhibits [this gene product] [HPRD, PhosphoPoint, PhosphoSite, SIGNOR, iPTMnet; PMID 11181181]
Phosphorylation at Ser431 by PRKACA [HPRD, KEA, SIGNOR; PMID 11181181]
Binding partners, no direction known: DLG1 [HINT, HPRD, Lit-BM-17; PMID 11181181, 24550280, 14960569, 5024025, 15024025]; DTNA [HPRD, SPIKE; PMID 15024025, 16713569]; LIN7A [HINT, HPRD; PMID 14960569, 15024025]; LIN7C [HINT, HPRD; PMID 14960569, 15024025]; SCRIB [HINT, IntAct; PMID 24550280, 30126976]; SCRIB [HINT, IntAct; PMID 24550280, 30126976]

Intercellular roles and location: cell surface, extracellular, intracellular, ion channel, peripheral, plasma membrane, receptor, transmembrane, transporter

Target: KCNJ12
Identifier: Q14500
Protein name: ATP-sensitive inward rectifier potassium channel 12